PIK3R2 (Homo sapiens): relations recorded in Recon X
Pathway Commons derived these pairs by rule from the database's reactions. Any PMIDs belong to those reactions, and may not test the pair.

PIK3R2 catalyses a step that follows the step catalysed by CDIPT [PMID 2425833, 7624799, 7628435, 7713498, 8246984, 9113989 and 3 more]; INPP5B [PMID 7624799, 7713498, 7721860, 7761412, 8246984, 9113989 and 5 more]; INPP5E [PMID 7624799, 7713498, 7721860, 7761412, 8246984, 9113989 and 5 more]; OCRL [PMID 7624799, 7713498, 7721860, 7761412, 8246984, 9113989 and 5 more]; PI4K2A [PMID 164238, 2174051, 7624799, 7713498, 8246984, 8662589 and 23 more]; PI4KB [PMID 164238, 2174051, 7624799, 7713498, 8246984, 8662589 and 10 more]; PIK3C2A [PMID 9043658, 9211928, 10358929, 11493657]; PIK3C2B [PMID 9043658, 9211928, 10358929, 11493657]; PIK3C2G [PMID 9043658, 9211928, 10358929, 11493657]; PIK3C3 [PMID 9043658, 9211928, 10358929, 11493657]; PIK3CA [PMID 9043658, 9211928, 10358929, 11493657]; PIK3CG [PMID 9043658, 9211928, 10358929, 11493657]; PIP4K2A [PMID 164238, 1374684, 1381348, 2174051, 2466336, 2538472 and 128 more]; PIP4K2B [PMID 164238, 1374684, 1381348, 2174051, 2466336, 2833705 and 127 more]; PIP4K2C [PMID 164238, 1374684, 1381348, 2174051, 2466336, 2833705 and 127 more]; PIP5K1A [PMID 164238, 1374684, 1381348, 2170402, 2174051, 2466336 and 139 more]; PIP5K1B [PMID 164238, 1374684, 1381348, 2174051, 2466336, 2833705 and 139 more]; PIP5K1C [PMID 164238, 1374684, 1381348, 2174051, 2466336, 2833705 and 139 more]; PLD2 [PMID 3135804, 7624799, 7628435, 7713498, 8246984, 9113989 and 3 more]; SYNJ1 [PMID 7624799, 7713498, 7721860, 7761412, 8246984, 9113989 and 24 more]; SYNJ2 [PMID 7624799, 7713498, 7721860, 7761412, 8246984, 9113989 and 24 more].
PIK3R2 catalyses a step that precedes the step catalysed by INPP5A [PMID 2174051, 7624799, 7713498, 8246984, 9113989, 10358929 and 2 more]; INPP5B [PMID 1718960, 2174051, 7624799, 7713498, 8246984, 9113989 and 3 more]; INPP5D [PMID 1374684, 1381348, 2174051, 2466336, 2833705, 7543144 and 130 more]; INPP5E [PMID 2174051, 7624799, 7713498, 8246984, 9113989, 10358929 and 3 more]; INPPL1 [PMID 1374684, 1381348, 2174051, 2466336, 2833705, 7543144 and 131 more]; PI4K2A [PMID 7624799, 7628435, 7713498, 8246984, 9113989, 9211928 and 5 more]; PI4KB [PMID 7624799, 7628435, 7713498, 8246984, 9113989, 9211928 and 5 more]; PIP4K2A [PMID 7624799, 7628435, 7713498, 8246984, 9113989, 9211928 and 6 more]; PIP4K2B [PMID 7624799, 7628435, 7713498, 8246984, 9113989, 9211928 and 6 more]; PIP4K2C [PMID 7624799, 7628435, 7713498, 8246984, 9113989, 9211928 and 6 more]; PIP5K1A [PMID 1850246, 1851250, 2174884, 7624799, 7628435, 7713498 and 26 more]; PIP5K1B [PMID 1850246, 1851250, 2174884, 7624799, 7628435, 7713498 and 26 more]; PIP5K1C [PMID 1850246, 1851250, 2174884, 7624799, 7628435, 7713498 and 26 more]; SYNJ1 [PMID 2174051, 7624799, 7713498, 8246984, 8552192, 9113989 and 3 more]; SYNJ2 [PMID 2174051, 7624799, 7713498, 8246984, 9113989, 9388224 and 3 more].
PIK3R2 controls consumption of 1-phosphatidyl-1D-myo-inositol 4,5-bisphosphate [PMID 2174051, 7624799, 7713498, 8246984, 9113989, 12507995 and 1 more]; 1-phosphatidyl-1D-myo-inositol 4-phosphate(3-) [PMID 7624799, 7713498, 8246984, 9113989, 9337861, 9830063 and 1 more]; 1-phosphatidyl-1D-myo-inositol 5-phosphate(3-) [PMID 10358929]; 1-phosphatidyl-1D-myo-inositol(1-) [PMID 7624799, 7628435, 7713498, 8246984, 9113989, 9337861 and 2 more].
PIK3R2 controls production of 1-phosphatidyl-1D-myo-inositol 3,4,5-trisphosphate(7-) [PMID 1374684, 1381348, 2174051, 2466336, 2833705, 7543144 and 118 more]; 1-phosphatidyl-1D-myo-inositol 3,4-bisphosphate(5-) [PMID 7624799, 7713498, 8246984, 9113989, 9337861, 9830063 and 1 more]; 1-phosphatidyl-1D-myo-inositol 3,5-bisphosphate(5-) [PMID 10358929]; 1-phosphatidyl-1D-myo-inositol 3-phosphate(3-) [PMID 7624799, 7628435, 7713498, 8246984, 9113989, 9337861 and 2 more].
PIK3R2 is in a complex with PIK3CA [PMID 10372961, 10508235, 14681455, 15996891, 16307172, 16621671 and 4 more]; PIK3CB [PMID 10372961, 10508235, 14681455, 15996891, 16307172, 16621671 and 4 more]; PIK3CD [PMID 9113989, 10372961, 10508235, 14681455, 15996891, 16307172 and 4 more].